timp2a (ZFIN:ZDB-GENE-030612-1)
Organism: Danio rerio
Type: Gene Ontology causal activity model

Other statements:
- timp2a (located in extracellular region) [direct assay: PMID 12736828]